Organism: Homo sapiens

Regulation collected from pathway and interaction resources:
FOXP3 (Forkhead box protein P3) regulates transcription of [this gene product] [HTRIdb; PMID 20554955]

Intercellular roles and location: intracellular

Target: FOXB1
Identifier: Q99853
Protein name: Forkhead box protein B1